3-Dehydrosphinganine (cpd01879) in ModelSEED biochemistry

formula C18H38NO2, charge 1, mass 300.0; SMILES CCCCCCCCCCCCCCCC(=O)[C@@H]([NH3+])CO; InChIKey KBUNOSOGGAARKZ-KRWDZBQOSA-O

Synonyms: (2S)-1-hydroxy-3-oxooctadecan-2-aminium; 3-Dehydro-D-sphinganine; 3-dehydro-D-sphinganine; 3-dehydro-D-sphinganine (C18); 3-dehydrosphinganine (C18); 3-dehydrosphinganinium; 3-dehydrosphinganinium cation; 3-ketodihydrosphingosine

KEGG C02934; MetaCyc DEHYDROSPHINGANINE; ChEBI 58299; BiGG 3dsphgn

Formed in:
- L-Serine + H+ + Palmitoyl-CoA <=> CoA + CO2 + 3-Dehydrosphinganine (rxn00948, EC 2.3.1.50)
- NADP + Sphinganine <=> NADPH + H+ + 3-Dehydrosphinganine (rxn02134, EC 1.1.1.102)
- FADH2 + 3-Ketosphingosine => FAD + 3-Dehydrosphinganine (rxn02863)
- NAD + DIHYDRO-SPHINGOSINE <=> NADH + H+ + 3-Dehydrosphinganine (rxn23068, EC 1.1.1.-)
- NADP + L-threo-DHS <=> NADPH + H+ + 3-Dehydrosphinganine (rxn23074, EC 1.1.1.102)
Consumed in:
- 3-Dehydrosphinganine + C26-CoA <=> CoA + H+ + N-acyl-3-oxosphinganine (rxn56903)
- Octanoyl-CoA + 3-Dehydrosphinganine <=> CoA + H+ + N-octanoyl-3-oxosphinganine (rxn56905)
- 3-Dehydrosphinganine + Decanoyl-CoA <=> CoA + H+ + N-decanoyl-3-oxosphinganine (rxn56906)
- Lauroyl-CoA + 3-Dehydrosphinganine <=> CoA + H+ + N-dodecanoyl-3-oxosphinganine (rxn56907)
- Myristoyl-CoA + 3-Dehydrosphinganine <=> CoA + H+ + N-tetradecanoyl-3-oxosphinganine (rxn56908)
- Palmitoyl-CoA + 3-Dehydrosphinganine <=> CoA + H+ + N-hexadecanoyl-3-oxosphinganine (rxn56909)
- strcoa + 3-Dehydrosphinganine <=> CoA + H+ + N-octadecanoyl-3-oxosphinganine (rxn56910)
- Icosanoyl-CoA + 3-Dehydrosphinganine <=> CoA + H+ + N-eicosanoyl-3-oxosphinganine (rxn56911)
- 3-Dehydrosphinganine + Behenoyl-CoA <=> CoA + H+ + N-docosanoyl-3-ketodihydrosphingosine (rxn56912)
- 3-Dehydrosphinganine + Lignoceroyl-CoA <=> CoA + H+ + N-tetracosanoyl-3-oxosphinganine (rxn56913)
- 3-Dehydrosphinganine + 16:1-delta9-CoA <=> CoA + H+ + N-(9Z-hexadecenoyl)-3-oxosphinganine (rxn56914)